MNXR115918: glucose 1-dehydrogenase [NAD(P)(+)]

Reaction: D-glucose + NAD(P) = D-glucono-1,5-lactone + NAD(P)H
Not balanced or not checked.
EC numbers: 1.1.1.47 (glucose 1-dehydrogenase [NAD(P)(+)])

The same reaction in each source database:
- MetaCyc GLUCOSE-1-DEHYDROGENASE-RXN: D-glucopyranose + NAD(P)+ <=> D-glucono-1,5-lactone + NAD(P)H + H+
- ModelSEED rxn48251: D-Glucose + NAD-P-OR-NOP = H+ + Gluconolactone + NADH-P-OR-NOP
